Synembryn-B (gene RIC8B, UniProt Q9NVN3, HMDBP08166, locus 12q23.3); also called Brain synembrin, Protein Ric-8B, hSyn

Organism: Homo sapiens
Location: Cytoplasm; cell cortex
General function: Involved in binding
Specific function: Guanine nucleotide exchange factor (GEF), which can activate some, but not all, G-alpha proteins by exchanging bound GDP for free GTP. Able to potentiate G(olf)-alpha- dependent cAMP accumulation suggesting that it may be an important component for odorant signal transduction
Domains: Ric8 (PF10165)

Associated metabolites:
Cyclic AMP; Guanosine triphosphate; Guanosine diphosphate; Guanosine monophosphate

Gene Ontology:
Function: binding

References:
PMID 14702039, PMID 15489334, PMID 19690332, PMID 16541075, PMID 12652642